Curated chemical-gene interactions, Comparative Toxicogenomics Database
Organism: Mesocricetus auratus

Interactions in context:
- the compound inhibits the reaction [Mycophenolic Acid results in increased cleavage of CASP3 protein] (PMID 17175248)
- the compound inhibits the reaction [Mycophenolic Acid results in increased phosphorylation of and results in increased activity of MAPK1 protein] (PMID 17175248)
- the compound inhibits the reaction [Mycophenolic Acid results in increased phosphorylation of and results in increased activity of MAPK3 protein] (PMID 17175248)
- the compound inhibits the reaction [Mycophenolic Acid results in increased phosphorylation of and results in increased activity of MAPK8 protein] (PMID 17175248)
- the compound inhibits the reaction [Mycophenolic Acid results in increased phosphorylation of and results in increased activity of MAPK9 protein] (PMID 17175248)

Effects on cell and tissue processes:
- the compound inhibits the reaction [Mycophenolic Acid results in increased apoptotic process], in Islets of Langerhans, Cell Line (PMID 17175248)
- the compound inhibits the reaction [Mycophenolic Acid results in increased MAPK cascade], in Islets of Langerhans, Cell Line (PMID 17175248)

Compound: Guanosine (MeSH D006151)
